Organism: Serratia proteamaculans (strain 568)

Member: tRNA (guanine-N(7)-)-methyltransferase, gene trmB (Spro_4042), UniProt A8GJ47, EC 2.1.1.33
  guanosine(46) in tRNA + S-adenosyl-L-methionine = N(7)-methylguanosine(46) in tRNA + S-adenosyl-L-homocysteine [RHEA:42708]
  Function: Catalyzes the formation of N(7)-methylguanine at position 46 (m7G46) in tRNA.
  Evidence for the pathway: by sequence model

Pathway: N(7)-methylguanine-tRNA biosynthesis (trna modification) in Serratia proteamaculans (strain 568).
